Reaction: oxidized [electron-transfer flavoprotein] + 2 triphosphate + 2 adenosylcob(III)yrinate a,c-diamide = reduced [electron-transfer flavoprotein] + 2 ATP + 2 Cob(II)yrinate diamide
Not balanced or not checked.
Compounds:
- oxidized [electron-transfer flavoprotein] (MNXM1090203; rheaG:10685)
- triphosphate (MNXM332; chebi:18036), O10P3, charge -5, SMILES O=P([O-])([O-])OP(=O)([O-])OP(=O)([O-])[O-]
- adenosylcob(III)yrinate a,c-diamide (MNXM735498; chebi:58503), C55H68CoN11O15, charge -4, SMILES C/C1=C2/N([Co+]C[C@H]3O[C@@H](N4C=NC5=C4N=CN=C5N)[C@H](O)[C@@H]3O)[C@H]([C@H](CC(=O)[O-])[C@@]2(C)CCC(=O)[O-])[C@]2(C)N=C(/C(C)=C3\N=C(/C=C4\N=C1[C@@H](CCC(=O)[O-])C4(C)C)[C@@H](CCC(=O)[O-])[C@]3(C)CC(N)=O)[C@@H](CCC(=O)[O-])[C@]2(C)CC(N)=O
- reduced [electron-transfer flavoprotein] (MNXM1090204; rheaG:10686)
- ATP (MNXM3; chebi:30616), C10H12N5O13P3, charge -4, SMILES NC1=NC=NC2=C1N=CN2[C@@H]1O[C@H](COP(=O)([O-])OP(=O)([O-])OP(=O)([O-])[O-])[C@@H](O)[C@H]1O
- Cob(II)yrinate diamide (MNXM741311; seedM:cpd03914), C45H55CoN6O12, charge -5, SMILES CC1=C2N3C(=C(CCC(=O)[O-])[C@]2(C)CC(N)=O)C=C2[N+]4=C(C(C)=C5N6[C@H]([C@H](CC(=O)[O-])[C@@]5(C)CCC(=O)[O-])[C@]5(C)[N+](=C1[C@@H](CCC(=O)[O-])[C@]5(C)CC(N)=O)[Co-2]364)[C@@H](CCC(=O)[O-])C2(C)C

The same reaction in each source database:
- Rhea: 2 cob(II)yrinate a,c diamide + reduced [electron-transfer flavoprotein] + 2 ATP = 2 adenosylcob(III)yrinate a,c-diamide + 2 triphosphate + oxidized [electron-transfer flavoprotein] + 3 H(+)

Names: corrinoid adenosyltransferase
EC numbers: 2.5.1.17 (corrinoid adenosyltransferase)
Source identifiers: Rhea 11528
MetaNetX MNXR165470
